# 1-deoxy-D-xylulose-5-phosphate synthase (gene DXS, UniProt Q6A8V3, HMDBP13161); also called 1-deoxyxylulose-5-phosphate synthase, DXP synthase, DXPS

Organism: Cutibacterium acnes KPA171202
EC: 2.2.1.7
Specific function: Catalyzes the acyloin condensation reaction between C atoms 2 and 3 of pyruvate and glyceraldehyde 3-phosphate to yield 1-deoxy-D-xylulose-5-phosphate (DXP).
Domains: Transket_pyr (PF02779), Transketolase_C (PF02780), DXP_synthase_N (PF13292)

## Pathways
1-deoxy-D-xylulose 5-phosphate biosynthesis; Biosynthesis of secondary metabolites (map01110); Terpenoid backbone biosynthesis (map00900); Thiamine metabolism (map00730)

## Gene Ontology
Biological process: 1-deoxy-D-xylulose 5-phosphate biosynthetic process; thiamine biosynthetic process; terpenoid biosynthetic process
Molecular function: 1-deoxy-D-xylulose-5-phosphate synthase activity; thiamine pyrophosphate binding; magnesium ion binding

## References
PMID 15286373